Caption: Heatmaps below each metabolite display log2fold changes of relative metabolite abundance in four pairwise comparisons (from left to right): AO vs. without AO (NAO) in agitation (Ag), AO vs NAO in static (St) conditions, St vs. Ag with AO, and St vs. Ag without AO. G. subvermispora (GS) is shown in the top row and T. versicolor (TV) in the bottom row. Green and dark blue colors are indicative of a negative and positive log2fold change, respectively, in each pairwise comparison. Asterisks (*) within heatmap boxes show significant differences in pairwise comparisons, confirmed by a Tukey’s honest significant difference test. A metabolite is considered as present if detected in at least three biological replicates. Gray boxes indicate the metabolite is not detected. Molecules without heatmaps do not have commercially available standards. Continuous and discontinuous black lines correspond to validated and proposed enzymatic steps, respectively. Metabolomics results originate from three biological replicates for each cultivation condition. AO ascorbic acid and α-tocopherol antioxidants, NAO no antioxidants, Ag agitation, St static, GS G. subvermispora, TV T. versicolor
Paper: Metabolic profiling of two white-rot fungi during 4-hydroxybenzoate conversion reveals biotechnologically relevant biosynthetic pathways. Lummy Maria Oliveira Monteiro, et al. Commun Biol. 2025;8(NA). PMC11822028, F4
Pathway figure: Intracellular metabolomic profiles for various 4-HBA conversion pathways in T. versicolor and G. subvermispora
